A Proposed Pathway for the Hexahydroquinoline Formation
Aza- and Carbo-[3 + 3] Annulations of Exo-Cyclic Vinylogous Amides and Urethanes. Synthesis of Tetrahydroindolizidines and An Unexpected Formation of Hexahydroquinolines. Sunil K. Ghosh, et al. Tetrahedron. ;64(5):883-893. PMC2330326, SF6
